Curated chemical-gene interactions, Comparative Toxicogenomics Database (part 22 of 50)
Organism: Mus musculus

- Quercetin inhibits the reaction [the compound results in increased phosphorylation of and results in increased activity of MAPK3 protein] (PMID 12619901)
- Quercetin inhibits the reaction [the compound results in increased phosphorylation of MAPK3 protein] (PMID 11543732)
- resiniferatoxin inhibits the reaction [the compound results in increased activity of MAPK3 protein] (PMID 14530214)
- Resveratrol inhibits the reaction [the compound results in increased phosphorylation of MAPK3 protein] (PMID 22363816, 22952890)
- scolymoside inhibits the reaction [the compound results in increased phosphorylation of MAPK3 protein] (PMID 31350693)
- shogaol inhibits the reaction [the compound results in increased phosphorylation of MAPK3 protein] (PMID 18683823)
- Silymarin inhibits the reaction [[the compound co-treated with Galactosamine] results in increased expression of MAPK3 protein modified form] (PMID 20850421)
- [Sirolimus results in decreased activity of MTOR protein] inhibits the reaction [Resveratrol inhibits the reaction [the compound results in increased phosphorylation of MAPK3 protein]] (PMID 22363816)
- Sodium Selenite inhibits the reaction [the compound results in increased phosphorylation of and results in increased activity of MAPK3 protein] (PMID 18481333)
- soyasaponin Ab inhibits the reaction [the compound results in increased phosphorylation of MAPK3 protein] (PMID 22060784)
- trametinib inhibits the reaction [the compound results in increased phosphorylation of MAPK3 protein] (PMID 25780039)
- U 0126 inhibits the reaction [[Lead co-treated with the compound] results in increased phosphorylation of MAPK3 protein] (PMID 16581537)
- U 0126 inhibits the reaction [the compound results in increased phosphorylation of MAPK3 protein] (PMID 11543732, 25780039)
- VAV1 protein affects the reaction [the compound results in increased phosphorylation of MAPK3 protein] (PMID 12848851)
- vitisin A inhibits the reaction [the compound results in increased expression of MAPK3 protein modified form] (PMID 19135555)
- Wortmannin inhibits the reaction [Resveratrol inhibits the reaction [the compound results in increased phosphorylation of MAPK3 protein]] (PMID 22952890)
- Xanthones inhibits the reaction [the compound results in increased phosphorylation of MAPK3 protein] (PMID 21232528)
- zinc protoporphyrin inhibits the reaction [2-(3-benzoyl)-4-hydroxy-1,1-dioxo-2H-1,2-benzothiazine-2-yl-1-phenylethanone inhibits the reaction [the compound results in increased phosphorylation of MAPK3 protein]] (PMID 27523796)
- zinc protoporphyrin promotes the reaction [the compound results in increased phosphorylation of MAPK3 protein] (PMID 19376148)
- 2'-hydroxyflavanone inhibits the reaction [the compound results in increased phosphorylation of MAPK8 protein] (PMID 32800949)
- 3-O-beta-D-glucopyranosyl-spinasterol inhibits the reaction [the compound results in increased phosphorylation of MAPK8 protein] (PMID 22595195)
- [Acetylcysteine results in decreased abundance of Reactive Oxygen Species] inhibits the reaction [the compound promotes the reaction [Polystyrenes results in increased phosphorylation of MAPK8 protein]] (PMID 35833596)
- [Acetylcysteine results in decreased abundance of Reactive Oxygen Species] inhibits the reaction [Polystyrenes promotes the reaction [the compound results in increased phosphorylation of MAPK8 protein]] (PMID 35833596)
- aciculatin inhibits the reaction [the compound results in increased phosphorylation of MAPK8 protein] (PMID 21548916)
- arctigenin inhibits the reaction [the compound results in increased phosphorylation of MAPK8 protein] (PMID 21048310)
- arctiin inhibits the reaction [the compound results in increased phosphorylation of MAPK8 protein] (PMID 21048310)
- Chalcone analog inhibits the reaction [the compound results in increased phosphorylation of MAPK8 protein] (PMID 22155221)
- coagulin-L inhibits the reaction [the compound results in increased phosphorylation of MAPK8 protein] (PMID 27568862)
- cordycepin inhibits the reaction [the compound results in increased phosphorylation of MAPK8 protein] (PMID 25342887)
- CRT 0066101 inhibits the reaction [the compound results in increased phosphorylation of MAPK8 protein] (PMID 37182445)
- Curcumin inhibits the reaction [the compound results in increased phosphorylation of MAPK8 protein] (PMID 16678799)
- deoxynivalenol promotes the reaction [the compound results in increased phosphorylation of MAPK8 protein] (PMID 14644621)
- Dexamethasone inhibits the reaction [the compound results in increased phosphorylation of and results in increased activity of MAPK8 protein] (PMID 16880258)
- Dexamethasone inhibits the reaction [the compound results in increased phosphorylation of MAPK8 protein] (PMID 27568862, 35616142)
- Eicosapentaenoic Acid promotes the reaction [[the compound co-treated with procyanidin B3] results in decreased phosphorylation of MAPK8 protein] (PMID 22169119)
- eriodictyol inhibits the reaction [the compound results in increased phosphorylation of MAPK8 protein] (PMID 21544733)
- evodiamine inhibits the reaction [the compound results in increased phosphorylation of MAPK8 protein] (PMID 34401976)
- Folic Acid inhibits the reaction [the compound results in increased phosphorylation of MAPK8 protein] (PMID 21528358)
- formononetin inhibits the reaction [the compound results in increased phosphorylation of MAPK8 protein] (PMID 39855309)
- fucoxanthin inhibits the reaction [the compound results in increased phosphorylation of MAPK8 protein] (PMID 35616142)
- goniothalamin inhibits the reaction [the compound results in increased phosphorylation of MAPK8 protein] (PMID 37477137)
- juzentaihoto inhibits the reaction [the compound results in increased phosphorylation of MAPK8 protein] (PMID 15778123)
- licochalcone B analog inhibits the reaction [the compound results in increased phosphorylation of MAPK8 protein] (PMID 25451593)
- [the compound co-treated with Eicosapentaenoic Acid] results in decreased phosphorylation of MAPK8 protein (PMID 22169119)
- [the compound co-treated with procyanidin B3] results in decreased phosphorylation of MAPK8 protein (PMID 22169119)
- the compound promotes the reaction [Polystyrenes results in increased phosphorylation of MAPK8 protein] (PMID 35833596)
- the compound results in increased phosphorylation of and results in increased activity of MAPK8 protein (PMID 12619901, 16880258, 17996413)
- matairesinol inhibits the reaction [the compound results in increased phosphorylation of MAPK8 protein] (PMID 21048310)
- methyldithiocarbamate inhibits the reaction [the compound results in increased phosphorylation of MAPK8 protein] (PMID 15933225)
- narciclasine inhibits the reaction [the compound results in increased phosphorylation of MAPK8 protein] (PMID 30738987)
- Plant Extracts inhibits the reaction [the compound results in increased phosphorylation of MAPK8 protein] (PMID 21465277)
- Plant Oils inhibits the reaction [the compound results in increased phosphorylation of MAPK8 protein] (PMID 28906110)
- Polystyrenes promotes the reaction [the compound results in increased phosphorylation of MAPK8 protein] (PMID 35833596)
- procyanidin B3 promotes the reaction [[the compound co-treated with Eicosapentaenoic Acid] results in decreased phosphorylation of MAPK8 protein] (PMID 22169119)
- prolinedithiocarbamate inhibits the reaction [the compound results in increased phosphorylation of MAPK8 protein] (PMID 29906494)
- pyrazolanthrone inhibits the reaction [the compound results in increased phosphorylation of MAPK8 protein] (PMID 21048310, 29906494)
- Rotenone inhibits the reaction [the compound results in increased phosphorylation of MAPK8 protein] (PMID 29906494)
- salvianolic acid A inhibits the reaction [the compound results in increased phosphorylation of MAPK8 protein] (PMID 31654708)
- [sodium arsenite results in increased abundance of Arsenic] inhibits the reaction [the compound results in increased phosphorylation of MAPK8 protein] (PMID 33049506)
- Sodium Selenite inhibits the reaction [the compound results in increased phosphorylation of and results in increased activity of MAPK8 protein] (PMID 18481333)
- soyasaponin Ab inhibits the reaction [the compound results in increased phosphorylation of MAPK8 protein] (PMID 22060784)
- tanshinone analog inhibits the reaction [the compound results in increased phosphorylation of MAPK8 protein] (PMID 29906494)
- 2'-hydroxyflavanone inhibits the reaction [the compound results in increased phosphorylation of MAPK9 protein] (PMID 32800949)
- [Acetylcysteine results in decreased abundance of Reactive Oxygen Species] inhibits the reaction [the compound promotes the reaction [Polystyrenes results in increased expression of MAPK9 mRNA]] (PMID 35833596)
- [Acetylcysteine results in decreased abundance of Reactive Oxygen Species] inhibits the reaction [the compound promotes the reaction [Polystyrenes results in increased phosphorylation of MAPK9 protein]] (PMID 35833596)
- [Acetylcysteine results in decreased abundance of Reactive Oxygen Species] inhibits the reaction [Polystyrenes promotes the reaction [the compound results in increased expression of MAPK9 mRNA]] (PMID 35833596)
- [Acetylcysteine results in decreased abundance of Reactive Oxygen Species] inhibits the reaction [Polystyrenes promotes the reaction [the compound results in increased phosphorylation of MAPK9 protein]] (PMID 35833596)
- chromium mesoporphyrin inhibits the reaction [MAPK9 protein inhibits the reaction [the compound results in decreased expression of TNF protein]] (PMID 19667931)
- coagulin-L inhibits the reaction [the compound results in increased phosphorylation of MAPK9 protein] (PMID 27568862)
- deoxynivalenol promotes the reaction [the compound results in increased phosphorylation of MAPK9 protein] (PMID 14644621)
- Dexamethasone inhibits the reaction [the compound results in increased expression of MAPK9 protein] (PMID 37177863)
- Dexamethasone inhibits the reaction [the compound results in increased phosphorylation of MAPK9 protein] (PMID 27568862, 35616142)
- ethyl N-allyl-N-(2-methyl-3-(4-(4-amidinophenoxycarbonyl)phenyl)propenoyl)aminoacetate methanesulfonate inhibits the reaction [the compound results in increased phosphorylation of MAPK9 protein] (PMID 20023007)
- fucoxanthin inhibits the reaction [the compound results in increased phosphorylation of MAPK9 protein] (PMID 35616142)
- licochalcone B analog inhibits the reaction [the compound results in increased phosphorylation of MAPK9 protein] (PMID 25451593)
- the compound promotes the reaction [Polystyrenes results in increased expression of MAPK9 mRNA] (PMID 35833596)
- the compound promotes the reaction [Polystyrenes results in increased phosphorylation of MAPK9 protein] (PMID 35833596)
- MAPK9 protein inhibits the reaction [the compound results in decreased expression of TNF protein] (PMID 19667931)
- Plant Extracts inhibits the reaction [the compound results in increased phosphorylation of MAPK9 protein] (PMID 21465277)
- Plant Oils inhibits the reaction [the compound results in increased phosphorylation of MAPK9 protein] (PMID 28906110)
- Polystyrenes promotes the reaction [the compound results in increased expression of MAPK9 mRNA] (PMID 35833596)
- Polystyrenes promotes the reaction [the compound results in increased phosphorylation of MAPK9 protein] (PMID 35833596)
- prolinedithiocarbamate inhibits the reaction [the compound results in increased phosphorylation of MAPK9 protein] (PMID 29906494)
- pyrazolanthrone inhibits the reaction [the compound results in increased phosphorylation of MAPK9 protein] (PMID 29906494)
- Rotenone inhibits the reaction [the compound results in increased phosphorylation of MAPK9 protein] (PMID 29906494)
- soyasaponin Ab inhibits the reaction [the compound results in increased phosphorylation of MAPK9 protein] (PMID 22060784)
- tanshinone analog inhibits the reaction [the compound results in increased phosphorylation of MAPK9 protein] (PMID 29906494)
- TLR4 protein affects the reaction [the compound results in increased expression of MAPK9 protein] (PMID 37177863)
- TLR4 protein affects the reaction [TNFRSF1A protein affects the reaction [the compound results in increased expression of MAPK9 protein]] (PMID 37177863)
- TNFRSF1A protein affects the reaction [the compound results in increased expression of MAPK9 protein] (PMID 37177863)
- TNFRSF1A protein affects the reaction [TLR4 protein affects the reaction [the compound results in increased expression of MAPK9 protein]] (PMID 37177863)
- MAPKAPK2 protein affects the reaction [the compound affects the localization of RELA protein] (PMID 21586572)
- MAPKAPK2 protein affects the reaction [the compound results in increased activity of STAT3 protein] (PMID 21586572)
- MAPKAPK2 protein affects the reaction [the compound results in increased degradation of NFKBIA protein] (PMID 21586572)
- MAPKAPK2 protein affects the reaction [the compound results in increased degradation of NFKBIB protein] (PMID 21586572)
- MAPKAPK3 protein affects the reaction [MAPKAPK2 protein affects the reaction [the compound affects the localization of RELA protein]] (PMID 21586572)
- MAPKAPK3 protein affects the reaction [MAPKAPK2 protein affects the reaction [the compound results in increased activity of STAT3 protein]] (PMID 21586572)
- SB 203580 inhibits the reaction [the compound results in increased activity of MAPKAPK2 protein] (PMID 16431125)
- TICAM2 affects the reaction [the compound results in increased activity of MAPKAPK2 protein] (PMID 21494017)
- methyldithiocarbamate inhibits the reaction [the compound results in decreased expression of MASP1 mRNA] (PMID 24056979)
- methyldithiocarbamate inhibits the reaction [the compound results in increased expression of MBL2 mRNA] (PMID 24056979)
- Clopidogrel inhibits the reaction [the compound results in increased expression of MCCC2 mRNA] (PMID 19172522)
- Indirubin E804 inhibits the reaction [the compound results in increased expression of MDM2 mRNA] (PMID 23107598)
- genipin inhibits the reaction [the compound results in increased expression of MEGF11 mRNA] (PMID 22687549)
- cypermethrin promotes the reaction [the compound results in increased expression of MGL2 mRNA] (PMID 29471534)
- dorsomorphin inhibits the reaction [Quercetin inhibits the reaction [the compound results in decreased expression of MGL2 mRNA]] (PMID 24465016)
- Quercetin inhibits the reaction [the compound results in decreased expression of MGL2 mRNA] (PMID 24465016)
- goniothalamin inhibits the reaction [the compound results in increased expression of MIF protein] (PMID 37477137)
- Indirubin E804 inhibits the reaction [the compound results in increased expression of MIF mRNA] (PMID 23107598)
- the compound inhibits the reaction [Indirubin E804 results in increased expression of MIF mRNA] (PMID 23107598)
- methyldithiocarbamate inhibits the reaction [the compound results in increased expression of MIF mRNA] (PMID 15933225)
- MIF protein affects the susceptibility to the compound (PMID 9892616)
- MIR1224 mRNA inhibits the reaction [the compound results in increased expression of TNF mRNA] (PMID 21320120)
- MIR141 inhibits the reaction [the compound results in increased expression of TNF protein] (PMID 34289745)
- MIR141 inhibits the reaction [the compound results in increased expression of TNNT2 protein] (PMID 34289745)
- 3-methylquercetin inhibits the reaction [the compound results in increased expression of MIR155 mRNA] (PMID 20579867)
- Quercetin inhibits the reaction [the compound results in increased expression of MIR155 mRNA] (PMID 20579867)
- [Dexmedetomidine co-treated with the compound] results in increased expression of MIR381 mRNA (PMID 30102002)
- MIR381 mRNA affects the reaction [Dexmedetomidine inhibits the reaction [the compound results in increased secretion of TNF protein]] (PMID 30102002)
- MIR381 mRNA inhibits the reaction [the compound results in increased secretion of TNF protein] (PMID 30102002)
- [the compound co-treated with Chloroquine] results in decreased expression of MIR669N mRNA (PMID 26807181)
- MIR669N mRNA inhibits the reaction [the compound results in increased expression of SENP6 protein] (PMID 26807181)
- MIR669N mRNA promotes the reaction [the compound results in increased expression of MIR669N mRNA] (PMID 26807181)
- MIR669N mRNA promotes the reaction [the compound results in increased expression of TNF protein] (PMID 26807181)
- MIR669N mRNA promotes the reaction [the compound results in increased secretion of TNF protein] (PMID 26807181)
- [MIR669N mRNA results in decreased expression of SENP6 protein] promotes the reaction [the compound results in increased secretion of TNF protein] (PMID 26807181)
- 3-(4-methylphenylsulfonyl)-2-propenenitrile inhibits the reaction [the compound results in increased expression of MIR99B mRNA] (PMID 33109608)
- Gold Sodium Thiomalate inhibits the reaction [the compound results in increased expression of MIR99B mRNA] (PMID 33109608)
- MIR99B mRNA affects the reaction [the compound results in increased activity of MPO protein] (PMID 33109608)
- MIR99B mRNA affects the reaction [the compound results in increased expression of TNF protein] (PMID 33109608)
- MIR99B mRNA affects the reaction [RELA protein affects the reaction [the compound results in decreased expression of PRDM1 protein]] (PMID 33109608)
- MIR99B mRNA affects the reaction [RELA protein affects the reaction [the compound results in increased activity of MPO protein]] (PMID 33109608)
- MIR99B mRNA affects the reaction [RELA protein affects the reaction [the compound results in increased expression of TNF protein]] (PMID 33109608)
- PRDM1 protein inhibits the reaction [the compound results in increased expression of MIR99B mRNA] (PMID 33109608)
- RELA protein affects the reaction [the compound results in increased expression of MIR99B mRNA] (PMID 33109608)
- [SB 203580 co-treated with U 0126] inhibits the reaction [the compound results in increased phosphorylation of MKNK1 protein] (PMID 16431125)
- [Acetylcysteine results in decreased abundance of Reactive Oxygen Species] inhibits the reaction [the compound promotes the reaction [Polystyrenes results in increased expression of MLKL mRNA]] (PMID 35833596)
- [Acetylcysteine results in decreased abundance of Reactive Oxygen Species] inhibits the reaction [the compound promotes the reaction [Polystyrenes results in increased expression of MLKL protein]] (PMID 35833596)
- [Acetylcysteine results in decreased abundance of Reactive Oxygen Species] inhibits the reaction [Polystyrenes promotes the reaction [the compound results in increased expression of MLKL mRNA]] (PMID 35833596)
- [Acetylcysteine results in decreased abundance of Reactive Oxygen Species] inhibits the reaction [Polystyrenes promotes the reaction [the compound results in increased expression of MLKL protein]] (PMID 35833596)
- dihydrotanshinone I inhibits the reaction [[the compound co-treated with benzyloxycarbonyl-valyl-alanyl-aspartic acid] results in increased expression of MLKL protein modified form] (PMID 29496522)
- [the compound co-treated with benzyloxycarbonyl-valyl-alanyl-aspartic acid] results in increased expression of MLKL protein modified form (PMID 29496522)
- the compound promotes the reaction [Polystyrenes results in increased expression of MLKL mRNA] (PMID 35833596)
- the compound promotes the reaction [Polystyrenes results in increased expression of MLKL protein] (PMID 35833596)
- necrostatin-1 inhibits the reaction [[triptolide co-treated with the compound] results in increased expression of MLKL protein] (PMID 30633930)
- necrostatin-1 inhibits the reaction [[triptolide co-treated with the compound] results in increased expression of MLKL protein modified form] (PMID 30633930)
- Polystyrenes promotes the reaction [the compound results in increased expression of MLKL mRNA] (PMID 35833596)
- Polystyrenes promotes the reaction [the compound results in increased expression of MLKL protein] (PMID 35833596)
- [triptolide co-treated with the compound] results in increased expression of MLKL protein (PMID 30633930)
- [triptolide co-treated with the compound] results in increased expression of MLKL protein modified form (PMID 30633930)
- [the compound co-treated with Zymosan] results in decreased activity of MMP1 protein (PMID 15259001)
- [the compound co-treated with Zymosan] results in increased activity of MMP1 protein (PMID 15259001)
- cypermethrin promotes the reaction [the compound results in increased expression of MMP10 mRNA] (PMID 29471534)
- genipin inhibits the reaction [the compound results in increased expression of MMP13 mRNA] (PMID 22687549)
- (+)-JQ1 compound inhibits the reaction [the compound results in increased expression of MMP13 mRNA] (PMID 26582142)
- [the compound co-treated with Zymosan] results in decreased activity of MMP13 protein (PMID 15259001)
- [the compound co-treated with Zymosan] results in increased activity of MMP13 protein (PMID 15259001)
- Dexamethasone inhibits the reaction [the compound results in increased expression of MMP2 mRNA] (PMID 33157413)
- Dexamethasone inhibits the reaction [the compound results in increased expression of MMP2 protein] (PMID 37177863)
- [kaempferol-3-O-rutinoside co-treated with VEGFC protein] inhibits the reaction [the compound results in increased expression of MMP2 mRNA] (PMID 33157413)
- kaempferol-3-O-rutinoside promotes the reaction [VEGFC protein inhibits the reaction [the compound results in increased expression of MMP2 mRNA]] (PMID 33157413)
- [the compound co-treated with Zymosan] results in increased activity of MMP2 protein (PMID 15259001)
- [the compound co-treated with Zymosan] results in increased expression of MMP2 mRNA (PMID 15259001)
- [the compound co-treated with Zymosan] results in increased expression of MMP2 protein (PMID 15259001)
- Losartan inhibits the reaction [the compound results in increased expression of MMP2 mRNA] (PMID 23585870)
- Rutin inhibits the reaction [the compound results in increased expression of MMP2 mRNA] (PMID 29743444)
- Rutin inhibits the reaction [the compound results in increased secretion of MMP2 protein] (PMID 29743444)
- TLR4 protein affects the reaction [the compound results in increased expression of MMP2 protein] (PMID 37177863)
- TNFRSF1A protein affects the reaction [the compound results in increased expression of MMP2 protein] (PMID 37177863)
- VEGFC protein inhibits the reaction [the compound results in increased expression of MMP2 mRNA] (PMID 33157413)
- 2-(4-morpholinyl)-8-phenyl-4H-1-benzopyran-4-one affects the reaction [the compound results in increased expression of MMP9 mRNA] (PMID 34978009)
- Acetylcysteine inhibits the reaction [the compound results in increased expression of MMP9 mRNA] (PMID 15557194)
- cypermethrin promotes the reaction [the compound results in increased expression of MMP9 mRNA] (PMID 29471534)
- diphenyleneiodonium inhibits the reaction [the compound results in increased expression of MMP9 mRNA] (PMID 15557194)
- ethyl pyruvate inhibits the reaction [the compound results in increased expression of and results in increased secretion of MMP9 protein] (PMID 21316417)
- ethyl pyruvate inhibits the reaction [the compound results in increased expression of MMP9 mRNA] (PMID 21316417)
- idelalisib inhibits the reaction [the compound results in increased expression of MMP9 mRNA] (PMID 34978009)
- [the compound co-treated with Zymosan] results in increased activity of MMP9 protein (PMID 15259001)
- [the compound co-treated with Zymosan] results in increased expression of MMP9 mRNA (PMID 15259001)
- [the compound co-treated with Zymosan] results in increased expression of MMP9 protein (PMID 15259001)
- the compound results in increased expression of and results in increased activity of MMP9 protein (PMID 21200322)
- the compound results in increased expression of and results in increased secretion of MMP9 protein (PMID 21316417)
- Losartan inhibits the reaction [the compound results in increased expression of MMP9 mRNA] (PMID 23585870)
- naringenin inhibits the reaction [the compound results in increased expression of MMP9 mRNA] (PMID 37880698)
- naringenin inhibits the reaction [the compound results in increased expression of MMP9 protein] (PMID 37880698)
- Plant Extracts inhibits the reaction [the compound results in increased expression of MMP9 mRNA] (PMID 21554007)
- PRDX6 protein inhibits the reaction [the compound results in increased expression of and results in increased activity of MMP9 protein] (PMID 21200322)
- PRDX6 protein inhibits the reaction [the compound results in increased expression of MMP9 mRNA] (PMID 21200322)
- PRDX6 protein inhibits the reaction [the compound results in increased secretion of MMP9 protein] (PMID 21200322)
- Quercetin inhibits the reaction [the compound results in increased expression of MMP9 protein] (PMID 37880698)
- Reactive Oxygen Species affects the reaction [the compound results in increased expression of MMP9 mRNA] (PMID 15557194)
- Rotenone inhibits the reaction [the compound results in increased expression of MMP9 mRNA] (PMID 15557194)
- rottlerin inhibits the reaction [the compound results in increased expression of MMP9 mRNA] (PMID 15557194)
- Rutin inhibits the reaction [the compound results in increased expression of MMP9 mRNA] (PMID 29743444)
- Rutin inhibits the reaction [the compound results in increased secretion of MMP9 protein] (PMID 29743444)
- Thymol inhibits the reaction [the compound results in increased expression of MMP9 mRNA] (PMID 30048646)
- Thymol inhibits the reaction [the compound results in increased expression of MMP9 protein] (PMID 30048646)
- [Tetrachlorodibenzodioxin co-treated with the compound] results in decreased methylation of MOGS gene (PMID 21212295)
- 3-(4-methylphenylsulfonyl)-2-propenenitrile inhibits the reaction [the compound results in increased activity of MPO protein] (PMID 33109608)
- Amifostine inhibits the reaction [the compound results in increased activity of MPO protein] (PMID 19010997)
- amyrone inhibits the reaction [the compound results in increased activity of MPO protein] (PMID 26271896)
- Berberine inhibits the reaction [the compound results in increased expression of MPO protein] (PMID 21963898)
- cardamonin inhibits the reaction [the compound results in increased activity of MPO protein] (PMID 22696397)
- Carticaine inhibits the reaction [the compound results in increased activity of MPO protein] (PMID 32687258)
- chromium mesoporphyrin inhibits the reaction [Curcumin inhibits the reaction [the compound results in increased activity of MPO protein]] (PMID 17973899)
- Cilomilast inhibits the reaction [the compound results in increased secretion of MPO protein] (PMID 11907180)
- Clopidogrel inhibits the reaction [the compound results in increased activity of MPO protein] (PMID 30537341)
- Curcumin inhibits the reaction [the compound results in increased activity of MPO protein] (PMID 17973899)
- Dexamethasone inhibits the reaction [the compound results in increased activity of MPO protein] (PMID 21511011, 26271896, 26363199)
- Dexmedetomidine inhibits the reaction [the compound results in increased activity of MPO protein] (PMID 38901789)
- epigallocatechin gallate inhibits the reaction [the compound results in increased activity of MPO protein] (PMID 36056792)
- eriodictyol inhibits the reaction [the compound results in increased activity of MPO protein] (PMID 31860763)
- [Ethanol co-treated with the compound co-treated with Acetylcysteine] results in increased activity of MPO protein (PMID 37860953)
- [Ethanol co-treated with the compound co-treated with Silymarin] results in increased activity of MPO protein (PMID 37860953)
- [Ethanol co-treated with the compound] results in increased activity of MPO protein (PMID 37860953)
- evodiamine inhibits the reaction [the compound results in increased activity of MPO protein] (PMID 34401976)
- ferulic acid inhibits the reaction [the compound results in increased activity of MPO protein] (PMID 33140555)
- goniothalamin inhibits the reaction [the compound results in increased activity of MPO protein] (PMID 37477137)
- hibifolin inhibits the reaction [the compound results in increased activity of MPO protein] (PMID 38511873)
- kukoamine B inhibits the reaction [the compound results in increased activity of MPO protein] (PMID 25665611, 25667619)
- linderalactone inhibits the reaction [the compound results in increased activity of MPO protein] (PMID 37741124)
- [the compound co-treated with Galactosamine] results in increased activity of MPO protein (PMID 32453893)
- N-(oxo-5,6-dihydrophenanthridin-2-yl)-N,N-dimethylacetamide hydrochloride inhibits the reaction [the compound results in increased activity of MPO protein] (PMID 11818323)
- NSC 23766 inhibits the reaction [the compound results in increased activity of MPO protein] (PMID 21511011)
- nuciferine inhibits the reaction [the compound results in increased activity of MPO protein] (PMID 29311940, 30145653)
- NVP ABE171 inhibits the reaction [the compound results in increased secretion of MPO protein] (PMID 11907180)
- obeticholic acid inhibits the reaction [[triptolide co-treated with the compound] results in increased expression of MPO protein] (PMID 36328986)
- PARP1 protein affects the reaction [the compound results in increased activity of MPO protein] (PMID 11818323)
- Polysaccharides inhibits the reaction [the compound results in increased activity of MPO protein] (PMID 21875662)

Compound: Lipopolysaccharides (MeSH D008070)
